E3 ubiquitin ligase: TRIM3 (tripartite motif containing 3)
Species: Homo sapiens
Database: UbiBrowser, known E3 ligase substrates
Description: E3 family: RING

Substrates (4):
- BECN1 (beclin 1): Finally, we found in ES cells, TRIM3 could directly interact with Beclin1, and improved its K48-linked polyubiquitinaion, leading to the degradation of Beclin1 and then regulated autophagy; PMID 32021240
- GKAP1 (G kinase anchoring protein 1): PMID 20352094
- TLR3 (toll like receptor 3): TRIM3 mediates K63-linked polyubiquitination of TLR3 at K831, which is enhanced following poly(I:C) stimulation.; PMID 32878999
- TP53 (tumor protein p53): Further investigation showed that TRIM3 could associate with P53 and promote P53 K48-linked ubiquitination and degradation; PMID 33292295
